# 23S rRNA (guanine2069-N7)-methyltransferase
KEGG ortholog K25136
Symbol: rlmK
EC: 2.1.1.264

## Functional classification
* KEGG Orthology (KO) > Brite Hierarchies > Protein families: genetic information processing > Ribosome biogenesis
* Enzymes > 2. Transferases > 2.1  Transferring one-carbon groups > 2.1.1  Methyltransferases > 2.1.1.264  23S rRNA (guanine2069-N7)-methyltransferase
* Ribosome biogenesis > Prokaryotic type > rRNA modification factors > 23S rRNA modification factors

## Cross-references
* COG: COG1092
* GO: 0070043

## References
* Kimura S et al. Base methylations in the double-stranded RNA by a fused methyltransferase bearing unwinding activity. Nucleic Acids Res 40:4071-85 (2012) PMID:22210896
